Organism: Mannheimia succiniciproducens (strain KCTC 0769BP / MBEL55E)

Sub-pathway: chorismate from D-erythrose 4-phosphate and phosphoenolpyruvate
Step 2 of 7: 3-dehydroquinate synthase, gene aroB (MS1968), UniProt Q65R35, EC 4.2.3.4
  7-phospho-2-dehydro-3-deoxy-D-arabino-heptonate = 3-dehydroquinate + phosphate [RHEA:21968]
  Cofactors: Co(2+), Zn(2+), NAD(+)
  Location: Cytoplasm
  Evidence for the pathway: by sequence model
Step 3 of 7: 3-dehydroquinate dehydratase, gene aroQ (MS1790), UniProt Q65RL3, EC 4.2.1.10
  3-dehydroquinate = 3-dehydroshikimate + H2O [RHEA:21096]
  Function: Catalyzes a trans-dehydration via an enolate intermediate.
  Evidence for the pathway: by sequence model
Step 5 of 7: Shikimate kinase, gene aroK (MS1969), UniProt Q65R34, EC 2.7.1.71
  shikimate + ATP = 3-phosphoshikimate + ADP + H(+) [RHEA:13121]
  Cofactors: Mg(2+)
  Location: Cytoplasm
  Function: Catalyzes the specific phosphorylation of the 3-hydroxyl group of shikimic acid using ATP as a cosubstrate.
  Evidence for the pathway: by sequence model
Step 6 of 7: 3-phosphoshikimate 1-carboxyvinyltransferase, gene aroA (MS1575), UniProt Q65S78, EC 2.5.1.19
  3-phosphoshikimate + phosphoenolpyruvate => 5-O-(1-carboxyvinyl)-3-phosphoshikimate + phosphate [RHEA:21256]
  Location: Cytoplasm
  Evidence for the pathway: by sequence model
Step 7 of 7: Chorismate synthase, gene aroC (MS0866), UniProt Q65U87, EC 4.2.3.5
  5-O-(1-carboxyvinyl)-3-phosphoshikimate = chorismate + phosphate [RHEA:21020]
  Cofactors: FMNH2
  Evidence for the pathway: by sequence model

Pathway: chorismate biosynthesis (metabolic intermediate biosynthesis) in Mannheimia succiniciproducens (strain KCTC 0769BP / MBEL55E).
